Reaction: Factor VIII (MNXM167728) = a factor VIIIa (MNXM7346)
Not balanced or not checked.
Compounds:
- Factor VIII (MNXM167728; sabiorkM:18813)
- a factor VIIIa (MNXM7346; metacycM:Factor-VIIIa), C4H4N2O3*4, charge 0, SMILES [*]N[C@@H]([*])C(=O)N[C@@H]([*])C(=O)O[*]

The same reaction in each source database:
- SABIO-RK: Factor VIII = Factor VIIIa

Names: coagulation factor Xa
EC numbers: 3.4.21.6 (coagulation factor Xa)
Source identifiers: SABIO-RK 6644
MetaNetX MNXR132845
